# Transient receptor potential cation channel subfamily V member 6 (gene TRPV6, UniProt Q9H1D0, HMDBP02367, locus 7q34); also called CaT-L, CaT-like, CaT1, Calcium transport protein 1, ECaC2, Epithelial calcium channel 2, TrpV6

Organism: Homo sapiens
Location: Cell membrane; Multi-pass membrane protein
General function: Involved in ion channel activity
Specific function: Calcium selective cation channel probably involved in Ca(2+) uptake in various tissues, including Ca(2+) reabsorption in intestine. The channel is activated by low internal calcium level, probably including intracellular calcium store depletion, and the current exhibits an inward rectification. Inactivation includes both, a rapid Ca(2+)-dependent and a slower Ca(2+)-calmodulin- dependent mechanism, the latter may be regulated by phosphorylation. In vitro, is slowly inhibited by Mg(2+) in a voltage-independent manner. Heteromeric assembly with TRPV5 seems to modify channel properties. TRPV5-TRPV6 heteromultimeric concatemers exhibit voltage-dependent gating
Domains: Ank (PF00023), Ion_trans (PF00520)

## Associated metabolites
Calcium

## Gene Ontology
Component: integral to membrane; intrinsic to membrane; membrane part; membrane; cell part
Function: ion channel activity; ion transmembrane transporter activity; substrate-specific transmembrane transporter activity; transmembrane transporter activity; transporter activity
Process: transmembrane transport; ion transport; transport; establishment of localization

## References
PMID 14702039, PMID 12690205, PMID 11097838, PMID 11545681, PMID 11549322, PMID 11278579, PMID 11248124, PMID 15184369